Target: SLC52A1
Organism: Homo sapiens
Identifier: Q9NWF4
Protein name: Solute carrier family 52, riboflavin transporter, member 1

Regulation collected from pathway and interaction resources:
FOXP3 (Forkhead box protein P3) regulates transcription of SLC52A1 [HTRIdb; PMID 20554955]

Intercellular roles and location: cell surface, intracellular, plasma membrane, receptor, transmembrane